Pathway: methylglyoxal degradation
Organism: Histophilus somni (strain 129Pt) (Haemophilus somnus)

Class: Secondary metabolite metabolism

Sub-pathway: (R)-lactate from methylglyoxal
Step 2 of 2: Hydroxyacylglutathione hydrolase, gene gloB (HS_0809), UniProt Q0I3Q7, EC 3.1.2.6
  an S-(2-hydroxyacyl)glutathione + H2O = a 2-hydroxy carboxylate + glutathione + H(+) [RHEA:21864]
  Cofactors: Zn(2+)
  Evidence for the pathway: by sequence model
